Organism: Homo sapiens

Complexes listed under this subunit:
[this subunit] x4 [PDB; PDB:5uyz, PDB:5uyx]
HT_SC_Cluster397: ACACB, [this subunit], ACACA [Compleat]

Subunit: CCT5